# Acetyl-CoA carboxylase, type beta (gene acacb, UniProt Q50I04, BMDBP02009)

Organism: Bos taurus
Type: enzyme
General function: Lipid transport and metabolism

## Associated metabolites
Biotin